Decreased, serotonin transporter activity leads to Decreased, extracellular chloride (Cl-)
Key event relationship 1429, AOP-Wiki
Upstream event: Decreased, serotonin transporter activity
Downstream event: Decreased, extracellular chloride (Cl-)

Part of:
- Network of SSRIs (selective serotonin reuptake inhibitors) (AOP 214)